Ribosomal proteins as unrevealed caretakers for cellular stress and genomic instability
Ribosomal proteins as unrevealed caretakers for cellular stress and genomic instability. Tae-Hyung Kim, et al. Oncotarget. 2014 Feb;5(4):860-871. PMC4011588, F2

Left, a cell with a normal karyotype produces equal proportions of RPs and does not activate p53. Right, an aneuploid cell with an extra copy of chromosome 1 (indicated by an arrow) expresses a disproportionate amount of RPL11 resulting in the activation of the p53 stress response pathway.
